Organism: Frankia alni (strain DSM 45986 / CECT 9034 / ACN14a)

Member: Pyridoxal 5'-phosphate synthase subunit PdxT, gene pdxT (FRAAL2137), UniProt Q0RNV0, EC 4.3.3.6, 3.5.1.2
  aldehydo-D-ribose 5-phosphate + D-glyceraldehyde 3-phosphate + L-glutamine = pyridoxal 5'-phosphate + L-glutamate + phosphate + 3 H2O + H(+) [RHEA:31507]
  L-glutamine + H2O = L-glutamate + NH4(+) [RHEA:15889]
  Evidence for the pathway: by sequence model

Pathway: pyridoxal 5'-phosphate biosynthesis (cofactor biosynthesis) in Frankia alni (strain DSM 45986 / CECT 9034 / ACN14a).
